Organism: Homo sapiens

Ligands in cell-cell communication lists:
- CER1 (Cerberus): listed by OmniPath ligrecextra; inhibition
- DKK1 (Dickkopf-related protein 1): listed by OmniPath ligrecextra; inhibition; PMID 11448771, 17804805, 22807036
- DKK2 (Dickkopf-related protein 2): listed by OmniPath ligrecextra; inhibition
- DKK4 (Dickkopf-related protein 4): listed by OmniPath ligrecextra; inhibition
- DRAXIN (Draxin): listed by OmniPath ligrecextra; inhibition
- FRZB (Secreted frizzled-related protein 3): listed by OmniPath ligrecextra; inhibition
- IGFBP4 (Insulin-like growth factor-binding protein 4): listed by OmniPath ligrecextra; inhibition
- NOTUM (Palmitoleoyl-protein carboxylesterase NOTUM): listed by OmniPath ligrecextra; inhibition; PMID 25731175
- PORCN (Protein-serine O-palmitoleoyltransferase porcupine): listed by OmniPath ligrecextra; stimulation
- RSPO1 (R-spondin-1): listed by OmniPath ligrecextra; stimulation
- RSPO2 (R-spondin-2): listed by OmniPath ligrecextra; stimulation
- RSPO3 (R-spondin-3): listed by OmniPath ligrecextra; stimulation
- RSPO4 (R-spondin-4): listed by OmniPath ligrecextra; stimulation
- SERPINF1 (Pigment epithelium-derived factor): listed by OmniPath ligrecextra; inhibition
- SFRP1 (Secreted frizzled-related protein 1): listed by OmniPath ligrecextra; inhibition
- SFRP2 (Secreted frizzled-related protein 2): listed by OmniPath ligrecextra; inhibition
- SFRP4 (Secreted frizzled-related protein 4): listed by OmniPath ligrecextra; inhibition; PMID 18567805
- SFRP5 (Secreted frizzled-related protein 5): listed by OmniPath ligrecextra; inhibition
- SOST (Sclerostin): listed by OmniPath ligrecextra; inhibition
- SOSTDC1 (Sclerostin domain-containing protein 1): listed by OmniPath ligrecextra; inhibition
- WIF1 (Wnt inhibitory factor 1): listed by OmniPath ligrecextra; inhibition; PMID 22986341, 26342861, 19755491

Receptor: WNT7A
Protein name: Protein Wnt-7a